Organism: Cucumis sativus (Cucumber)

Member: Acyl-[acyl-carrier-protein] desaturase, chloroplastic, UniProt P32061, EC 1.14.19.-
  Cofactors: Fe(2+)
  Location: Plastid, chloroplast. Plastid
  Function: Introduces a cis double bond in the acyl chain of an acyl-[acyl-carrier protein].

Pathway: fatty acid metabolism (lipid metabolism) in Cucumis sativus (Cucumber).
